A compound

Properties
Formula: C12H16O3
Exact mass: 208.1099
Mol weight: 208.25
Sequence: 0 Etn  1 Man
Type: PK
Organism: Pseudomonas syringae, Gammaproteobacteria; Pseudomonas syringae pv. tomato str. DC3000

Name of this compound: Coronafacic acid
KEGG compound C15765

Cross-references
CAS: 62251-98-3
PubChem: 47205091
ChEBI: 80089
NIKKAJI: J53.003D
